SMYD1 protein (gene SMYD1, UniProt A3KMV0, BMDBP02350)

Organism: Bos taurus
Type: enzyme
General function: Involved in zinc ion binding

Associated metabolites
Zinc